A KEGG ortholog group

[Functional classification]
* KEGG Orthology (KO) > Not Included in Pathway or Brite > Unclassified: metabolism > Enzymes with EC numbers
* Enzymes > 3. Hydrolases > 3.2  Glycosylases > 3.2.1  Glycosidases, i.e. enzymes that hydrolyse O- and S-glycosyl compounds > 3.2.1.82  exo-poly-alpha-digalacturonosidase

Name of this ortholog: exo-poly-alpha-galacturonosidase
KEGG ortholog K18650
Symbol: pehX
EC: 3.2.1.82

[Cross-references]
* COG: COG5434
* GO: 0033917
* CAZy: GH28

[References]
* He SY and Collmer A. Molecular cloning, nucleotide sequence, and marker exchange mutagenesis of the exo-poly-alpha-D-galacturonosidase-encoding pehX gene of Erwinia chrysanthemi EC16. J Bacteriol 172:4988-95 (1990) PMID:2168372
